Accumulation, Cytosolic toxic Tau oligomers
Key event 1942, AOP-Wiki

Level of organisation: Cellular
Upstream events: Dysfunctional Autophagy
Downstream events: Impaired axonial transport; Neuroinflammation

Part of:
- A cholesterol/glucose dysmetabolism initiated Tau-driven AOP toward memory loss (AO) in sporadic Alzheimer's Disease with plausible MIE's plug-ins for environmental neurotoxicants (AOP 429, as key event)